MNXR107741: Thyroid peroxidase

Reaction: 2 iodide + 2 H(+) + H2O2 = diiodine + 2 H2O
Mass and charge balanced.
Compounds:
- iodide (MNXM1371248; chebi:16382), I, charge -1, SMILES [I-]
- H(+) (MNXM1; mnx:PROTON), H, charge 1, SMILES [H+]
- H2O2 (MNXM732620; chebi:16240), H2O2, charge 0, SMILES [H]OO[H]
- diiodine (MNXM945; chebi:17606), I2, charge 0, SMILES II
- H2O (WATER; mnx:WATER), H2O, charge 0, SMILES [H]O[H]
EC numbers: 1.11.1.8 (iodide peroxidase)

The same reaction in each source database:
- BiGG THYPX (Thyroid peroxidase): 2 H2O H2O + Iodine c = 2 H+ + Hydrogen peroxide + 2 I c
- KEGG R02810 (iodide:hydrogen-peroxide oxidoreductase): 2 Iodide + Hydrogen peroxide + 2 H+ <=> Iodine + 2 H2O
- MetaCyc IODIDE-PEROXIDASE-RXN (iodide:hydrogen-peroxide oxidoreductase): 2 iodide + hydrogen peroxide + 2 H+ => I2 + 2 H2O
- Rhea 23336: 2 iodide + H2O2 + 2 H(+) = diiodine + 2 H2O
- ModelSEED rxn02022 (iodide:hydrogen-peroxide oxidoreductase; Iodide:hydrogen-peroxide oxidoreductase; R02810; TPO; iodide peroxidase; iodide peroxidase-tyrosine iodinase; iodinase; iodoperoxidase (heme type); iodotyrosine deiodase; iodotyrosine deiodinase; monoiodotyrosine deiodinase; thyroid peroxidase; thyroperoxidase; tyrosine iodinase): H2O2 + 2 H+ + 2 I- = 2 H2O + I2
- VMH THYPX: Hydrogen peroxide + 2 h + 2 iodide => 2 Water + Iodine
